Reaction: 1-octadecanoyl,2-(9Z)-octadecenoyl-sn-glycerol 3-phosphate + CoA = (9Z)-octadecenoyl-coa + 1-octadecanoyl-sn-glycero-3-phosphate
Not balanced or not checked.

The same reaction in each source database:
- BiGG: Coenzyme A + 1-octadecanoyl,2-(9Z)-octadecenoyl-sn-glycerol 3-phosphate = 1-octadecanoyl-sn-glycerol 3-phosphate + (9Z)-octadecenoyl-coa

Names: 1-octadecanoyl-sn-glycerol 3-phosphate O-acyltransferase ((9Z)-C18:1) (CoA substrate)

Source identifiers: BiGG AGPATCOA1801819Z
MetaNetX MNXR95605
